Reaction: H2O + 3,4-Dinitrophenyl-3-O-beta-cellobiosyl-beta-D-glucoside <-> 3,4-Dinitrophenol + 3-O-beta-Cellobiosyl-beta-D-glucoside (SABIO-RK)

Bacillus licheniformis: licheninase (EC 3.2.1.73), bg1 (P27051). Source: Pre-steady-state kinetics of Bacillus licheniformis 1,3-1,4-beta-glucanase: evidence for a regulatory binding site (PMID 12568655).
  H2O + 3,4-Dinitrophenyl-3-O-beta-cellobiosyl-beta-D-glucoside => 3,4-Dinitrophenol + 3-O-beta-Cellobiosyl-beta-D-glucoside; rate law Substrate inhibition; recombinant; pH 7.2, 30 °C; concentration(3,4-Dinitrophenyl-3-O-beta-cellobiosyl-beta-D-glucoside) 0 to 0.0008 M, kcat 7.8 ± 1.4 s^-1, Ki(3,4-Dinitrophenyl-3-O-beta-cellobiosyl-beta-D-glucoside) 0.0009 ± 0.0007 M, kcat/Km(3,4-Dinitrophenyl-3-O-beta-cellobiosyl-beta-D-glucoside) 1.1e+04 ± 500 M^-1 s^-1, Km(3,4-Dinitrophenyl-3-O-beta-cellobiosyl-beta-D-glucoside) 0.0007 ± 0.0002 M
  3,4-Dinitrophenyl-3-O-beta-cellobiosyl-beta-D-glucoside + H2O => 3,4-Dinitrophenol + 3-O-beta-Cellobiosyl-beta-D-glucoside; rate law Michaelis-Menten; recombinant; pH 7.2, 30 °C; concentration(3,4-Dinitrophenyl-3-O-beta-cellobiosyl-beta-D-glucoside) 0 to 0.0008 M, Km(3,4-Dinitrophenyl-3-O-beta-cellobiosyl-beta-D-glucoside) 0.0004 ± 7e-05 M, kcat 43 ± 3.4 s^-1, kcat/Km(3,4-Dinitrophenyl-3-O-beta-cellobiosyl-beta-D-glucoside) 1e+05 ± 6000 M^-1 s^-1
  H2O + 3,4-Dinitrophenyl-3-O-beta-cellobiosyl-beta-D-glucoside => 3,4-Dinitrophenol + 3-O-beta-Cellobiosyl-beta-D-glucoside; rate law Michaelis-Menten; recombinant; pH 6.23, 30 °C; Km(3,4-Dinitrophenyl-3-O-beta-cellobiosyl-beta-D-glucoside) 0.0003 M, concentration(3,4-Dinitrophenyl-3-O-beta-cellobiosyl-beta-D-glucoside) 0 to 0.0008 M, kcat/Km(3,4-Dinitrophenyl-3-O-beta-cellobiosyl-beta-D-glucoside) 1.35e+05 M^-1 s^-1, kcat 41 s^-1
  H2O + 3,4-Dinitrophenyl-3-O-beta-cellobiosyl-beta-D-glucoside => 3-O-beta-Cellobiosyl-beta-D-glucoside + 3,4-Dinitrophenol; rate law Michaelis-Menten; recombinant; pH 6.76, 30 °C; kcat/Km(3,4-Dinitrophenyl-3-O-beta-cellobiosyl-beta-D-glucoside) 1.5e+05 M^-1 s^-1, kcat 43 ± 3.5 s^-1, concentration(3,4-Dinitrophenyl-3-O-beta-cellobiosyl-beta-D-glucoside) 0 to 0.0008 M, Km(3,4-Dinitrophenyl-3-O-beta-cellobiosyl-beta-D-glucoside) 0.0003 ± 0.0001 M
  H2O + 3,4-Dinitrophenyl-3-O-beta-cellobiosyl-beta-D-glucoside => 3,4-Dinitrophenol + 3-O-beta-Cellobiosyl-beta-D-glucoside; rate law Michaelis-Menten; recombinant; pH 7.2, 30 °C; Km(3,4-Dinitrophenyl-3-O-beta-cellobiosyl-beta-D-glucoside) 0.0004 ± 7e-05 M, kcat/Km(3,4-Dinitrophenyl-3-O-beta-cellobiosyl-beta-D-glucoside) 1.1e+05 ± 6000 M^-1 s^-1, concentration(3,4-Dinitrophenyl-3-O-beta-cellobiosyl-beta-D-glucoside) 0 to 0.0008 M, kcat 42 ± 3.4 s^-1
  H2O + 3,4-Dinitrophenyl-3-O-beta-cellobiosyl-beta-D-glucoside => 3,4-Dinitrophenol + 3-O-beta-Cellobiosyl-beta-D-glucoside; rate law Michaelis-Menten; recombinant; pH 7.8, 30 °C; Km(3,4-Dinitrophenyl-3-O-beta-cellobiosyl-beta-D-glucoside) 0.0004 M, kcat/Km(3,4-Dinitrophenyl-3-O-beta-cellobiosyl-beta-D-glucoside) 4.5e+04 M^-1 s^-1, concentration(3,4-Dinitrophenyl-3-O-beta-cellobiosyl-beta-D-glucoside) 0 to 0.0008 M, kcat 18 s^-1
  H2O + 3,4-Dinitrophenyl-3-O-beta-cellobiosyl-beta-D-glucoside => 3,4-Dinitrophenol + 3-O-beta-Cellobiosyl-beta-D-glucoside
  3,4-Dinitrophenyl-3-O-beta-cellobiosyl-beta-D-glucoside + H2O => 3-O-beta-Cellobiosyl-beta-D-glucoside + 3,4-Dinitrophenol
  3,4-Dinitrophenyl-3-O-beta-cellobiosyl-beta-D-glucoside + H2O => 3,4-Dinitrophenol + 3-O-beta-Cellobiosyl-beta-D-glucoside